Mir20b (MGI:MGI:3618748)
Organism: Mus musculus
Type: Gene Ontology causal activity model

Annotated activities:
- Mir20b acts causally upstream of or within negative regulation of apoptotic process [genetic interaction: PMID 18329372]
- Mir20b acts causally upstream of or within response to wounding [expression pattern: PMID 24205035]
- Mir20b acts causally upstream of or within negative regulation of B cell apoptotic process [genetic interaction: PMID 18329372]
- Mir20b acts causally upstream of or within cellular response to decreased oxygen levels [expression pattern: PMID 19147652]
- Mir20b acts causally upstream of or within sensory perception of sound [expression pattern: PMID 23646144]
- Mir20b acts causally upstream of or within cellular response to leukemia inhibitory factor [expression pattern: PMID 20439489]
Other statements:
- Mir20b (located in extracellular exosome) [direct assay: PMID 24205035]
- Mir20b (part of RISC complex) [direct assay: PMID 24205035]